Cysteine and methionine metabolism /// Arginine and proline metabolism in an organism that the file does not name
Subsystem of OptFlux repository model iCM925, a genome-scale metabolic model of an organism that the file does not name. It holds 1 reaction and 1 gene.

1. Adenosylmethionine decarboxylase, EC 4.1.1.50
   amet + h <-> ametam + co2  (cytoplasm)
   Genes: Cbei_4412